Chorismate biosynthesis in Aspergillus flavus (strain ATCC 200026 / FGSC A1120 / IAM 13836 / NRRL 3357 / JCM 12722 / SRRC 167)

Class: Metabolic intermediate biosynthesis

Sub-pathway: chorismate from D-erythrose 4-phosphate and phosphoenolpyruvate
Step 2 of 7: Pentafunctional AROM polypeptide, gene aroM, UniProt B8N4Q9, EC 4.2.3.4, 2.5.1.19, 2.7.1.71, 4.2.1.10, 1.1.1.25
  7-phospho-2-dehydro-3-deoxy-D-arabino-heptonate = 3-dehydroquinate + phosphate [RHEA:21968]
  3-dehydroquinate = 3-dehydroshikimate + H2O [RHEA:21096]
  shikimate + NADP(+) = 3-dehydroshikimate + NADPH + H(+) [RHEA:17737]
  shikimate + ATP = 3-phosphoshikimate + ADP + H(+) [RHEA:13121]
  3-phosphoshikimate + phosphoenolpyruvate = 5-O-(1-carboxyvinyl)-3-phosphoshikimate + phosphate [RHEA:21256]
  Cofactors: Zn(2+)
  Location: Cytoplasm
  Function: The AROM polypeptide catalyzes 5 consecutive enzymatic reactions in prechorismate polyaromatic amino acid biosynthesis.
  Evidence for the pathway: by sequence model
Step 3 of 7: Pentafunctional AROM polypeptide, gene aroM, UniProt B8N4Q9, EC 4.2.3.4, 2.5.1.19, 2.7.1.71, 4.2.1.10, 1.1.1.25
  7-phospho-2-dehydro-3-deoxy-D-arabino-heptonate = 3-dehydroquinate + phosphate [RHEA:21968]
  3-dehydroquinate = 3-dehydroshikimate + H2O [RHEA:21096]
  shikimate + NADP(+) = 3-dehydroshikimate + NADPH + H(+) [RHEA:17737]
  shikimate + ATP = 3-phosphoshikimate + ADP + H(+) [RHEA:13121]
  3-phosphoshikimate + phosphoenolpyruvate = 5-O-(1-carboxyvinyl)-3-phosphoshikimate + phosphate [RHEA:21256]
  Cofactors: Zn(2+)
  Location: Cytoplasm
  Evidence for the pathway: by sequence model
Step 4 of 7: Pentafunctional AROM polypeptide, gene aroM, UniProt B8N4Q9, EC 4.2.3.4, 2.5.1.19, 2.7.1.71, 4.2.1.10, 1.1.1.25
  7-phospho-2-dehydro-3-deoxy-D-arabino-heptonate = 3-dehydroquinate + phosphate [RHEA:21968]
  3-dehydroquinate = 3-dehydroshikimate + H2O [RHEA:21096]
  shikimate + NADP(+) = 3-dehydroshikimate + NADPH + H(+) [RHEA:17737]
  shikimate + ATP = 3-phosphoshikimate + ADP + H(+) [RHEA:13121]
  3-phosphoshikimate + phosphoenolpyruvate = 5-O-(1-carboxyvinyl)-3-phosphoshikimate + phosphate [RHEA:21256]
  Cofactors: Zn(2+)
  Location: Cytoplasm
  Function: The AROM polypeptide catalyzes 5 consecutive enzymatic reactions in prechorismate polyaromatic amino acid biosynthesis.
  Evidence for the pathway: by sequence model
Step 5 of 7: Pentafunctional AROM polypeptide, gene aroM, UniProt B8N4Q9, EC 4.2.3.4, 2.5.1.19, 2.7.1.71, 4.2.1.10, 1.1.1.25
  7-phospho-2-dehydro-3-deoxy-D-arabino-heptonate = 3-dehydroquinate + phosphate [RHEA:21968]
  3-dehydroquinate = 3-dehydroshikimate + H2O [RHEA:21096]
  shikimate + NADP(+) = 3-dehydroshikimate + NADPH + H(+) [RHEA:17737]
  shikimate + ATP = 3-phosphoshikimate + ADP + H(+) [RHEA:13121]
  3-phosphoshikimate + phosphoenolpyruvate = 5-O-(1-carboxyvinyl)-3-phosphoshikimate + phosphate [RHEA:21256]
  Cofactors: Zn(2+)
  Location: Cytoplasm
  Evidence for the pathway: by sequence model
Step 6 of 7: Pentafunctional AROM polypeptide, gene aroM, UniProt B8N4Q9, EC 4.2.3.4, 2.5.1.19, 2.7.1.71, 4.2.1.10, 1.1.1.25
  7-phospho-2-dehydro-3-deoxy-D-arabino-heptonate = 3-dehydroquinate + phosphate [RHEA:21968]
  3-dehydroquinate = 3-dehydroshikimate + H2O [RHEA:21096]
  shikimate + NADP(+) = 3-dehydroshikimate + NADPH + H(+) [RHEA:17737]
  shikimate + ATP = 3-phosphoshikimate + ADP + H(+) [RHEA:13121]
  3-phosphoshikimate + phosphoenolpyruvate = 5-O-(1-carboxyvinyl)-3-phosphoshikimate + phosphate [RHEA:21256]
  Cofactors: Zn(2+)
  Location: Cytoplasm
  Evidence for the pathway: by sequence model
